Ironing Out the Details: How Iron Orchestrates Macrophage Polarization
Ironing Out the Details: How Iron Orchestrates Macrophage Polarization. Yaoyao Xia, et al. Front Immunol. 2021;12:669566. PMC8149954, F2

Mechanisms associated with metabolic pathways whereby iron shapes macrophage polarization. Iron deprivation directly inhibits the expression of NDUFS6 and SDHB and blocks the activity of mitochondrial aconitase to cause citrate accumulation, thereby switching resting macrophages towards M1-like macrophages (A). Iron deprivation limits M1 polarization by increasing itaconate:succinate ratio through altering metabolic fluxes and inducing TGF-β signaling pathway (B). Specially, iron deprivation decreases histone acetylation to reduce transcription of the nuclear DNA-encoded OXPHOS genes, suppressing M2-like phenotype (C). Iron-load increases the expressions of glycolysis-related genes to promote glycolysis in macrophages, enhancing M1-like macrophage polarization (D). Iron might restrain M2-like macrophage, while favors M1-like macrophage polarization via reducing the expression of NDUFV2 and SDHD (E), and SOD1 and SOD2 through down-regulating GMFG (F), respectively. OXPHOS, oxidative phosphorylation; TGF-β, transforming growth factor-β. “↑”, increase; “↓”, decrease. Question mark means that the mechanism needs experimental confirmation.

Automatic matches of the figure's words to Homo sapiens gene names (unchecked): RERE, SDHB, NDUFA9, NDUFS7, GMFG, SDHD, NDUFV2, SOD1, SOD2, ENO1, HK2
Automatic matches of the figure's words to Mus musculus gene names (unchecked): Rere, Sdhb, Ndufa9, Ndufs7, Gmfg, Sdhd, Ndufv2, Sod1, Sod2, Eno1, Hk2
